MNXR157103: Exchange of Sphingomyelin (D18:1/15:0)

Reaction: Sm (D18:1/15:0), Sphingomyelin [side 1] = Sm (D18:1/15:0), Sphingomyelin [side 2]
Mass and charge balanced. Transport between compartments.
Compounds:
- Sm (D18:1/15:0), Sphingomyelin (MNXM744888; biggM:sphmyln18115_hs), C38H78N2O6P, charge 1, SMILES CCCCCCCCCCCCC/C=C/C(O)C(COP(=O)(O)OCC[N+](C)(C)C)NC(=O)CCCCCCCCCCCCCC

The same reaction in each source database:
- BiGG EX_sphmyln18115_hs_e (Exchange of Sphingomyelin (D18:1/15:0)): Sm (D18:1/15:0), Sphingomyelin [model boundary] = Sm (D18:1/15:0), Sphingomyelin [extracellular]
- BiGG SPHMYLN18115_hs_SECt (Transport of Sphingomyelin (D18:1/15:0)): Sm (D18:1/15:0), Sphingomyelin [extracellular] = Sm (D18:1/15:0), Sphingomyelin [cytosol]
